# GRIK3+GRIK5
Organism: Homo sapiens

Ligands in cell-cell communication lists:
GLS+SLC17A6: listed by OmniPath ligrecextra; PMID 31776169, 32594024, 24155668
GLS+SLC17A7: listed by OmniPath ligrecextra; PMID 31776169, 32594024, 24155668
GLS+SLC17A8: listed by OmniPath ligrecextra; PMID 31776169, 32594024, 24155668
GLS+SLC1A1: listed by OmniPath ligrecextra; PMID 31776169, 32594024, 24155668
GLS+SLC1A2: listed by OmniPath ligrecextra; PMID 31776169, 32594024, 24155668
GLS+SLC1A3: listed by OmniPath ligrecextra; PMID 31776169, 32594024, 24155668
GLS+SLC1A6: listed by OmniPath ligrecextra; PMID 31776169, 32594024, 24155668
GLS+SLC1A7: listed by OmniPath ligrecextra; PMID 31776169, 32594024, 24155668
GLS2+SLC17A6: listed by OmniPath ligrecextra; PMID 31776169, 32594024, 24155668
GLS2+SLC17A7: listed by OmniPath ligrecextra; PMID 31776169, 32594024, 24155668
GLS2+SLC17A8: listed by OmniPath ligrecextra; PMID 31776169, 32594024, 24155668
GLS2+SLC1A1: listed by OmniPath ligrecextra; PMID 31776169, 32594024, 24155668
GLS2+SLC1A2: listed by OmniPath ligrecextra; PMID 31776169, 32594024, 24155668
GLS2+SLC1A3: listed by OmniPath ligrecextra; PMID 31776169, 32594024, 24155668
GLS2+SLC1A6: listed by OmniPath ligrecextra; PMID 31776169, 32594024, 24155668
GLS2+SLC1A7: listed by OmniPath ligrecextra; PMID 31776169, 32594024, 24155668
Glutamate (made or released through SLC17A6+GLS): listed by CellPhoneDB v5; Signaling by Glutamate; ligand-receptor
Glutamate (made or released through SLC17A6+GLS2): listed by CellPhoneDB v5; Signaling by Glutamate; ligand-receptor
Glutamate (made or released through SLC17A7+GLS): listed by CellPhoneDB v5; Signaling by Glutamate; ligand-receptor
Glutamate (made or released through SLC17A7+GLS2): listed by CellPhoneDB v5; Signaling by Glutamate; ligand-receptor
Glutamate (made or released through SLC17A8+GLS): listed by CellPhoneDB v5; Signaling by Glutamate; ligand-receptor
Glutamate (made or released through SLC17A8+GLS2): listed by CellPhoneDB v5; Signaling by Glutamate; ligand-receptor
Glutamate (made or released through SLC1A1+GLS): listed by CellPhoneDB v5; Signaling by Glutamate; ligand-receptor
Glutamate (made or released through SLC1A1+GLS2): listed by CellPhoneDB v5; Signaling by Glutamate; ligand-receptor
Glutamate (made or released through SLC1A2+GLS): listed by CellPhoneDB v5; Signaling by Glutamate; ligand-receptor
Glutamate (made or released through SLC1A2+GLS2): listed by CellPhoneDB v5; Signaling by Glutamate; ligand-receptor
Glutamate (made or released through SLC1A3+GLS): listed by CellPhoneDB v5; Signaling by Glutamate; ligand-receptor
Glutamate (made or released through SLC1A3+GLS2): listed by CellPhoneDB v5; Signaling by Glutamate; ligand-receptor
Glutamate (made or released through SLC1A6+GLS): listed by CellPhoneDB v5; Signaling by Glutamate; ligand-receptor
Glutamate (made or released through SLC1A6+GLS2): listed by CellPhoneDB v5; Signaling by Glutamate; ligand-receptor
Glutamate (made or released through SLC1A7+GLS): listed by CellPhoneDB v5; Signaling by Glutamate; ligand-receptor
Glutamate (made or released through SLC1A7+GLS2): listed by CellPhoneDB v5; Signaling by Glutamate; ligand-receptor
SLC17A6+GLS: listed by CellChatDB v2; Glutamate signalling; non-protein signaling; PMID 24155668, 31776169, 32594024
SLC17A6+GLS2: listed by CellChatDB v2; Glutamate signalling; non-protein signaling; PMID 24155668, 31776169, 32594024
SLC17A7+GLS: listed by CellChatDB v2; Glutamate signalling; non-protein signaling; PMID 24155668, 31776169, 32594024
SLC17A7+GLS2: listed by CellChatDB v2; Glutamate signalling; non-protein signaling; PMID 24155668, 31776169, 32594024
SLC17A8+GLS: listed by CellChatDB v2; Glutamate signalling; non-protein signaling; PMID 24155668, 31776169, 32594024
SLC17A8+GLS2: listed by CellChatDB v2; Glutamate signalling; non-protein signaling; PMID 24155668, 31776169, 32594024
SLC1A1+GLS: listed by CellChatDB v2; Glutamate signalling; non-protein signaling; PMID 24155668, 31776169, 32594024
SLC1A1+GLS2: listed by CellChatDB v2; Glutamate signalling; non-protein signaling; PMID 24155668, 31776169, 32594024
SLC1A2+GLS: listed by CellChatDB v2; Glutamate signalling; non-protein signaling; PMID 24155668, 31776169, 32594024
SLC1A2+GLS2: listed by CellChatDB v2; Glutamate signalling; non-protein signaling; PMID 24155668, 31776169, 32594024
SLC1A3+GLS: listed by CellChatDB v2; Glutamate signalling; non-protein signaling; PMID 24155668, 31776169, 32594024
SLC1A3+GLS2: listed by CellChatDB v2; Glutamate signalling; non-protein signaling; PMID 24155668, 31776169, 32594024
SLC1A6+GLS: listed by CellChatDB v2; Glutamate signalling; non-protein signaling; PMID 24155668, 31776169, 32594024
SLC1A6+GLS2: listed by CellChatDB v2; Glutamate signalling; non-protein signaling; PMID 24155668, 31776169, 32594024
SLC1A7+GLS: listed by CellChatDB v2; Glutamate signalling; non-protein signaling; PMID 24155668, 31776169, 32594024
SLC1A7+GLS2: listed by CellChatDB v2; Glutamate signalling; non-protein signaling; PMID 24155668, 31776169, 32594024